Biosynthesis pathway for limonene production in Y
Metabolic engineering of oleaginous yeast Yarrowia lipolytica for limonene overproduction. Xuan Cao, et al. Biotechnol Biofuels. 2016;9:214. PMC5057495, F1

Biosynthesis pathway for limonene production in Y. lipolytica. IPP and DMAPP are converted to NPP by neryl diphosphate synthase 1 (NDPS1) and then NPP is further converted to limonene by limonene synthase (LS). Blue arrows represent that the pathways were exogenously integrated in Y. lipolytica, while red arrows represent that the pathways were overexpressed in Y. lipolytica. Single arrows represent the one-step conversions, while triple arrows represent multiple steps
